Pathway figure: Proposed model for the relationship between NRF2-FOCAD-FAK signaling and cysteine deprivation-induced ferroptosis
Paper: NRF2 regulates the sensitivity of human NSCLC cells to cystine deprivation-induced ferroptosis via FOCAD-FAK signaling pathway. Pengfei Liu, et al. Redox Biol. 2020 Oct;37:101702. PMC7486457, Fig. 8
Automatic matches of the figure's words to Homo sapiens gene names (unchecked): GPX4, AKR1B1, FTH1, FTL, FOCAD, RPA1

Caption: Proposed model for the relationship between NRF2-FOCAD-FAK signaling and cysteine deprivation-induced ferroptosis. Lots of components of the ferroptosis cascade, such as GPX4, SLC7A11, and AKR1B1, could be positively regulated by NRF2. In addition, NRF2 negatively regulated the transcription of FOCAD gene that was essential for the activity of FAK, and the suppression of FAK activity reduced the cellular sensitivity to cysteine (Cys) deprivation-induced ferroptosis via affecting the mitochondrial TCA cycle and the activity of Complex I in mitochondrial ETC.
